Automatic matches of the figure's words to Homo sapiens gene names (unchecked): ATF6, TRAF2, EIF2A, ATF4, BID, BAX

Caption: Cell death signaling by the ER stress response/UPR. In case of severe and sustained ER stress, a number of proapoptotic events begin to dominate and lead to apoptosis. Transcription factors ATF4 and ATF6-p50 stimulate CHOP expression. On one hand, CHOP stimulates expression of GADD34, which associates with PP1, resulting in dephosphorylation of eIF2α, thus reactivating global cellular protein synthesis. On the other hand, CHOP inhibits antiapoptotic proteins of the Bcl-2 family and stimulates pro-apoptotic Bim, altogether leading to heterodimerization and activation of pro-apoptotic Bax and Bak. CHOP also stimulates expression of cell surface death receptor DR5, which sensitizes cells to pro-apoptotic stimuli, presumably via calibrating the extrinsic apoptotic pathway involving caspase 12. Similarly, activated JNK complements the pro-apoptotic efforts of CHOP. JNK becomes phosphorylated and activated by protein kinase ASK1 upon association of TRAF2 with activated IRE1. Association of TRAF2 with activated IRE1 also leads to activation of caspase 12. Calcium release from the ER via IP3 receptors can activate calpains, which further stimulate caspase 12 activation via proteolytic cleavage of its inactive procaspase precursor.
Paper: Endoplasmic Reticulum Stress: Its Role in Disease and Novel Prospects for Therapy. Axel H. Schönthal. Scientifica (Cairo). 2012;2012:857516. PMC3820435, F3
Pathway figure: Cell death signaling by the ER stress response/UPR
